Aging, Frailty, and the Microbiome: How Dysbiosis Influences Human Aging and Disease
Aging, Frailty, and the Microbiome: How Dysbiosis Influences Human Aging and Disease. John P. Haran, et al. Gastroenterology. ;160(2):507-523. PMC7856216, F3

The MRP2/HXA3 (hepoxilin A3) axis forms the proinflammatory arm of a dynamically regulated system in which inflammatory pathways that activate responses to pathogens or aberrant signals are balanced against the anti-inflammatory P-glycoprotein (P-gp)/endocannabinoid (eCB) pathway that suppresses neutrophil responses in the context of normal commensal colonization. The 2 sets of lipid-based signaling molecules (eCB and HXA3) are released from the apical surface during periods of either tolerance or inflammation, which control the recruitment of neutrophils to the intestinal lumen. Dysregulation of this critical balance may contribute directly to inflammatory disorders of the intestine (108).

Possible Homo sapiens genes, matched automatically to the figure's text: ABCB1, ABCC2, KLHL1, SYCE1L, ADGRE4P, EVC2
